Regulator: TBPL1 (TATA-box binding protein like 1)
Species: Homo sapiens
Database: CollecTRI2
Regulator class: DNA-binding transcription factor
Content: signed links from curated resources and from text mining of abstracts (ExTRI2); counts in brackets are statements of an increase or a decrease

Activated targets (5):
- CDKN1A (cyclin dependent kinase inhibitor 1A): ExTRI2 (7 up, 0 down); PMID 22511763, 24594805
- NF1 (neurofibromin 1): ExTRI2, TRRUST, NTNU Curated (6 up, 0 down); PMID 15767669, 19515240
- PRM1 (protamine 1): ExTRI2; PMID 24176642
- TNP1 (transition protein 1): ExTRI2; PMID 24176642
- TP53 (tumor protein p53): ExTRI2 (3 up, 0 down); PMID 28082682

Repressed targets (4):
- DNTT (DNA nucleotidylexotransferase): ExTRI2 (6 up, 1 down); PMID 12682363
- FOS (Fos proto-oncogene, AP-1 transcription factor subunit): ExTRI2, NTNU Curated (0 up, 2 down); PMID 15767669
- MYOG (myogenin): ExTRI2 (0 up, 5 down); PMID 27680312
- WEE1 (WEE1 G2 checkpoint kinase): ExTRI2 (0 up, 5 down); PMID 17109819, 22115574

Targets with no sign in the literature, given a positive sign by the database's default rules (1):
- PCNA (proliferating cell nuclear antigen): ExTRI2; PMID 17085973
